Pathway: protoporphyrin-IX biosynthesis
Organism: Halobacterium salinarum (strain ATCC 29341 / DSM 671 / R1)

Class: Porphyrin-containing compound metabolism

Sub-pathway: 5-aminolevulinate from L-glutamyl-tRNA(Glu)
Step 1 of 2: Glutamyl-tRNA reductase, gene hemA (OE_3496R), UniProt B0R6C0, EC 1.2.1.70
  (S)-4-amino-5-oxopentanoate + tRNA(Glu) + NADP(+) = L-glutamyl-tRNA(Glu) + NADPH + H(+) [RHEA:12344]
  Function: Catalyzes the NADPH-dependent reduction of glutamyl-tRNA(Glu) to glutamate 1-semialdehyde (GSA).
  Evidence for the pathway: by sequence model
Step 2 of 2: Glutamate-1-semialdehyde 2,1-aminomutase, gene hemL (OE_4268F), UniProt B0R7L9, EC 5.4.3.8
  (S)-4-amino-5-oxopentanoate = 5-aminolevulinate [RHEA:14265]
  Cofactors: pyridoxal 5'-phosphate
  Location: Cytoplasm
  Evidence for the pathway: by sequence model
